Caption: Partial scheme of the silymarin (SILM) flavonolignans biosynthesis pathway in S. marianum. Flavonolignans are mainly accumulated in mature achenes (yellow box). In red are presented genes potentially involved in this pathway: PAL (l-phenylalanine ammonia-lyase), CAD (cinnamyl alcohol dehydrogenase), CHS (chalcone synthase), flavanone 3-dioxygenase (F3H), flavone 3′-hydroxylase (F3’H), LAC (laccases) and POX (peroxidases). The dotted arrows indicate a single step, while dashed arrows indicate several steps in the metabolic pathway while the full arrows indicate direct synthesis of the compound through an enzyme.
Paper: Gene Expression Analysis and Metabolite Profiling of Silymarin Biosynthesis during Milk Thistle (Silybum marianum (L.) Gaertn.) Fruit Ripening. Samantha Drouet, et al. Int J Mol Sci. 2020 Jul;21(13):4730. PMC7370286, F1
Pathway figure: Partial scheme of the silymarin (SILM) flavonolignans biosynthesis pathway in S
